Biotin biosynthesis in Mycobacterium sp. (strain KMS)

Class: Cofactor biosynthesis

Member: 8-amino-7-oxononanoate synthase, gene Mkms_3137, UniProt A1UHM3, EC 2.3.1.47
  6-carboxyhexanoyl-[ACP] + L-alanine + H(+) = (8S)-8-amino-7-oxononanoate + holo-[ACP] + CO2 [RHEA:42288]
  Cofactors: pyridoxal 5'-phosphate
  Function: Catalyzes the decarboxylative condensation of pimeloyl-[acyl-carrier protein] and L-alanine to produce 8-amino-7-oxononanoate (AON), [acyl-carrier protein], and carbon dioxide.

Sub-pathway: biotin from 7,8-diaminononanoate
Step 1 of 2: ATP-dependent dethiobiotin synthetase BioD, gene bioD (Mkms_3136), UniProt A1UHM2, EC 6.3.3.3
  (7R,8S)-7,8-diammoniononanoate + CO2 + ATP = (4R,5S)-dethiobiotin + ADP + phosphate + 3 H(+) [RHEA:15805]
  Cofactors: Mg(2+)
  Location: Cytoplasm
  Evidence for the pathway: by sequence model
Step 2 of 2: Biotin synthase, gene bioB (Mkms_3133), UniProt A1UHL9, EC 2.8.1.6
  (4R,5S)-dethiobiotin + (sulfur carrier)-SH + 2 reduced [2Fe-2S]-[ferredoxin] + 2 S-adenosyl-L-methionine = (sulfur carrier)-H + biotin + 2 5'-deoxyadenosine + 2 L-methionine + 2 oxidized [2Fe-2S]-[ferredoxin] [RHEA:22060]
  Cofactors: [4Fe-4S] cluster, [2Fe-2S] cluster
  Function: Catalyzes the conversion of dethiobiotin (DTB) to biotin by the insertion of a sulfur atom into dethiobiotin via a radical-based mechanism.
  Evidence for the pathway: by sequence model
